Complex: SSB single-stranded DNA binding complex
Organism: Escherichia coli K-12
Complex Portal accession: CPX-1928
Also called: SSB; single-stranded DNA-binding protein complex; SSB4; single-stranded DNA-binding protein
Assembly: Homotetramer

Forms homotetramers on single-stranded DNA at the replication fork, removing DNA secondary structure and protecting against nucleases, and is displaced by the DNA Polymerase III complex (CPX-1925) during lagging strand synthesis. It interacts with the ssDNA cooperatively via either 2 or all 4 subunits. dnaG primase binds the SSB tetramer and synthesises RNA primers on ssDNA until it is displaced by the chi subunit of the clamp loader complex (CPX-1926).

Properties: The C-terminus (particularly the final 9 residues) of SSB interacts with a number of other molecules, e.g. the chi subunit of the clamp loader complex (CPX-1926).

Gene Ontology: replisome (GO:0030894); single-stranded DNA-binding protein complex (GO:0044777); single-stranded DNA binding (GO:0003697); DNA-dependent DNA replication (GO:0006261)

Components:
- ssb (Single-stranded DNA-binding protein, UniProt P0AGE0), 4 copies

PDB structures: 1eyg
Evidence: physical interaction evidence used in manual assertion (ECO:0000353); intact:EBI-6420691
References: PMID 21675919, PMID 19450514